Hspa1a: innate immunity interactions
Curated in InnateDB. Organism: Mus musculus.

- Creb1 interacts with Hspa1a (physical association; Hspa1a dna). chromatin immunoprecipitation assay, neuroblast, neuroblastoma cell line, PMID 24041570
- Hsf1 interacts with Hspa1a (physical association; Hspa1a dna). chromatin immunoprecipitation assay, neuron, hippocampus, PMID 24849358; chromatin immunoprecipitation assay, neuroblast, neuroblastoma cell line, PMID 24041570
- Nfkb1 interacts with Hspa1a (physical association; Hspa1a dna). chromatin immunoprecipitation assay, neuroblast, neuroblastoma cell line, PMID 24041570
- Nfya interacts with Hspa1a (physical association; Hspa1a dna). chromatin immunoprecipitation assay, neuroblast, neuroblastoma cell line, PMID 24041570
- Rela interacts with Hspa1a (physical association; Hspa1a dna). chromatin immunoprecipitation assay, neuroblast, neuroblastoma cell line, PMID 24041570